PARP6 (Homo sapiens): relations recorded in Comparative Toxicogenomics Database
This database curates links between chemicals and genes. Its gene-to-gene pairs are inferred by rule, often only because both genes are linked to the same chemical, so the cited papers may not show a direct effect.

PARP6 is affected by (-)-epigallocatechin 3-gallate [PMID 22079256]; CGP 52608 [PMID 28238834]; N(alpha)-methyl-L-tryptophan [PMID 31054353]; acrolein [PMID 32699268]; aflatoxin B1 [PMID 27153756]; alpha-pinene [PMID 32699268]; benzo[a]pyrene [PMID 27901495]; bortezomib [PMID 20977926]; doxorubicin [PMID 29803840]; methyl methanesulfonate [PMID 23649840]; ozone [PMID 32699268]; potassium chromate [PMID 22079256]; sodium arsenite [PMID 34032870]; sunitinib [PMID 31533062]; volatile organic compound [PMID 32699268].
PARP6 is in a complex with RORA.